Organism: Homo sapiens

Regulation collected from pathway and interaction resources:
- Binding partners, no direction known: TRAF2 [HuRI, IntAct; PMID 25416956, 32296183]

Intercellular roles and location: intracellular, transmembrane

Target: FDXACB1
Identifier: Q9BRP7
Protein name: Ferredoxin-fold anticodon-binding domain-containing protein 1